# 1,1-Dichloroethylene epoxide
KEGG compound C14857
Also called: 2,2-Dichlorooxirane

Properties
- Formula: C2H2Cl2O
- Exact mass: 111.9483
- Mol weight: 112.94

Reactions
- 1,1-Dichloroethylene + NADPH + Oxygen + H+ <=> 1,1-Dichloroethylene epoxide + NADP+ + H2O (R07089, EC 1.14.14.-)
- 1,1-Dichloroethylene epoxide + Glutathione <=> 2-(S-Glutathionyl)acetyl chloride + Hydrochloric acid (R07092, EC 2.5.1.18)

Pathways
- Metabolism of xenobiotics by cytochrome P450 (map00980)

Cross-references
- CAS: 68226-83-5
- PubChem: 17395855
- ChEBI: 34032
- J-GLOBAL: J814.795G
